cinnapeptin biosynthetic gene cluster from Streptomyces viridosporus ATCC 14672 (MIBiG BGC0002108)

Organism: Streptomyces viridosporus ATCC 14672 (NCBI taxon 566461)
Biosynthetic class: NRPS, Type I
Locus: MT417183.1, positions 4937-65197
Annotation: completeness unknown, quality questionable.

Compounds
cinnapeptin: SMILES CC1=CC=CC=C1/C=C/C(=O)N[C@H]1C(=O)N[C@H](CC2=CC=CC=C2)C(=O)N[C@@H](CC(C)C)C(=O)N[C@H](CC2=CC=C(O)C=C2)C(=O)N[C@H](CCCCN)C(=O)N[C@@H]([C@@H](O)C(C)C)C(=O)N[C@@H](CO)C(=O)N[C@@H](CC2=CC=C(O)C=C2)C(=O)N[C@H]([C@@H](C)O)C(=O)N[C@@H](C(O)C(C)C)CO[C@@H]1C; bioactivity: antibacterial at 5.7 micromolar, antifungal at 11.4 micromolar; database ids npatlas:NPA033130

Genes, in cluster order
cip1 (QNH67529.1; 284 aa, - strand): Cip1. predicted role: biosynthetic, additional; domain order ACPS
cip2 (QNH67530.1; 305 aa, + strand): Cip2
cip3 (QNH67531.1; 331 aa, + strand): Cip3
cip4 (QNH67532.1; 292 aa, + strand): Cip4. predicted role: biosynthetic, additional; domain order PKS_AT
cip5 (QNH67533.1; 255 aa, + strand): Cip5. predicted role: biosynthetic, additional; domain order Thioesterase
cip6 (QNH67534.1; 84 aa, + strand): Cip6. predicted role: biosynthetic, additional; domain order PP-binding
cip7 (QNH67535.1; 420 aa, + strand): Cip7. predicted role: biosynthetic, additional; domain order PKS_KS(Iterative-KS)
cip8 (QNH67536.1; 381 aa, + strand): Cip8. predicted role: biosynthetic; domain order PKS_KS(Iterative-KS)
cip9 (QNH67537.1; 317 aa, + strand): Cip9. predicted role: biosynthetic, additional; domains t2fas
cip10 (QNH67538.1; 283 aa, + strand): Cip10. predicted role: biosynthetic, additional; domains Abhydrolase_6, PF00561
cip11 (QNH67539.1; 323 aa, + strand): Cip11
cip12 (QNH67540.1; 118 aa, + strand): Cip12
cip13 (QNH67541.1; 135 aa, + strand): Cip13
cip14 (QNH67542.1; 140 aa, + strand): Cip14
cip15 (QNH67543.1; 363 aa, + strand): Cip15. predicted role: biosynthetic, additional; domains t2fas, ketoacyl-synt
cip16 (QNH67544.1; 79 aa, + strand): Cip16. predicted role: biosynthetic, additional; domain order PP-binding
cip17 (QNH67545.1; 152 aa, + strand): Cip17
cip18 (QNH67546.1; 159 aa, + strand): Cip18. predicted role: biosynthetic, additional
cip19 (QNH67547.1; 248 aa, + strand): Cip19. predicted role: biosynthetic, additional; domain order PKS_KR
cip20 (QNH67548.1; 206 aa, + strand): Cip20
cip21 (QNH67549.1; 70 aa, + strand): Cip21. predicted role: biosynthetic, additional
cip22 (QNH67550.1; 7202 aa, + strand): Cip22. predicted role: biosynthetic; domain order Condensation_Starter - AMP-binding - PCP - Epimerization - TIGR01720 - Condensation_DCL - AMP-binding - PCP - Epimerization - TIGR01720 - Cglyc - AMP-binding - PCP - Condensation_LCL - AMP-binding - PCP - Epimerization - TIGR01720 - Cglyc - AMP-binding - PCP - Epimerization - TIGR01720 - NRPS-COM_Cterm
cip23 (QNH67551.1; 4790 aa, + strand): Cip23. predicted role: biosynthetic; domain order Condensation_DCL - AMP-binding - PCP - Condensation_LCL - AMP-binding - PCP - Condensation_LCL - AMP-binding - PCP - Condensation_LCL - AMP-binding - PCP - Epimerization - TIGR01720
cip24 (QNH67552.1; 1323 aa, + strand): Cip24. predicted role: biosynthetic; domain order NRPS-COM_Nterm - Cglyc - AMP-binding - PCP - Thioesterase
cip25 (QNH67553.1; 422 aa, + strand): Cip25. predicted role: biosynthetic, additional; domains p450
cip26 (QNH67554.1; 194 aa, + strand): Cip26
cip27 (QNH67555.1; 318 aa, + strand): Cip27. predicted role: transport
cip28 (QNH67556.1; 262 aa, + strand): Cip28. predicted role: transport

Assembly line
Modules named Unk have no recorded position, so they may be out of order or listed twice.
Module Unk01 on cip22 (NRPS type1): adenylation selecting threonine [Structure-based inference [PMID 32790054]]
Module Unk02 on cip22 (NRPS type1): adenylation selecting phenylalanine [Structure-based inference [PMID 32790054]]
Module Unk03 on cip22 (NRPS type1): adenylation selecting leucine [Structure-based inference [PMID 32790054]]
Module Unk04 on cip22 (NRPS type1): adenylation selecting tyrosine [Structure-based inference [PMID 32790054]]
Module Unk05 on cip22 (NRPS type1): adenylation selecting lysine [Structure-based inference [PMID 32790054]]
Module Unk06 on cip23 (NRPS type1): adenylation selecting 3S-hydroxyleucine [Structure-based inference [PMID 32790054]]
Module Unk07 on cip23 (NRPS type1): adenylation selecting serine [Structure-based inference [PMID 32790054]]
Module Unk08 on cip23 (NRPS type1): adenylation selecting tyrosine [Structure-based inference [PMID 32790054]]
Module Unk09 on cip23 (NRPS type1): adenylation selecting threonine [Structure-based inference [PMID 32790054]]
Module Unk10 on cip24 (NRPS type1): adenylation selecting 3S-hydroxyleucine [Structure-based inference [PMID 32790054]]

References: PMID 32790054, doi:10.1002/anie.202009611